Relations of Homo sapiens MAPK8 in PhosphoSitePlus, through Pathway Commons

MAPK8 changes the state of BCL2 [PMID 9312139, 9563469, 9735392, 9738012, 10567572, 10669763 and 42 more]; BCL2L1 [PMID 10617621, 12633850, 17369848, 18281123, 18794113, 18974096 and 13 more]; BID [PMID 20534739, 25077544, 25326334]; JUN [PMID 1496019, 1922387, 7600582, 7652575, 7737130, 7744008 and 198 more]; STAT3 [PMID 7543024, 9153303, 9305919, 10521505, 10542198, 10660304 and 184 more]; STAT6 [PMID 9153303, 21123173]; TP53 [PMID 8327466, 10202145, 10570149, 10581258, 10656795, 10673500 and 119 more].
MAPK8 controls phosphorylation of AIMP1 [PMID 20510162, 21712546, 22617229, 23186163, 23312004, 23749302 and 4 more]; APLP2 [PMID 9109675, 11517218, 14970211, 23312004]; APP [PMID 10341243, 10936190, 11146006, 11517218, 14557249, 14970211 and 10 more]; AR [PMID 7565807, 12015328, 15239671, 15684382, 16282370, 20068182 and 5 more]; ARHGAP8 [PMID 21983960, 22617229, 23312004, 24719451, 27251275, 28092672]; ATF2 [PMID 7535770, 7737129, 7737130, 7824938, 9169478, 9317150 and 81 more]; ATN1 [PMID 12812981, 20363803, 21712546, 21983960, 22115753, 22617229 and 4 more]; BCL2 [PMID 9312139, 9563469, 9735392, 9738012, 10567572, 10669763 and 40 more]; BCL2L1 [PMID 10617621, 12633850, 17369848, 18794113, 18974096, 19574224 and 12 more]; BCL2L11 [PMID 12591950, 14673001, 15470142, 22071694]; BID [PMID 25077544, 25326334]; BMF [PMID 12591950, 22258404]; CDC25B [PMID 19638579, 21807946]; CDC25C [PMID 7513216, 8119945, 12742231, 16964243, 18212344, 18691976 and 13 more]; CDK4 [PMID 14754892, 16782892, 19237555, 19369195, 20484410, 23737759 and 8 more]; CDKN1A [PMID 11779850, 12058028, 12730199, 15964852, 16508017, 16964243 and 19 more]; CDT1 [PMID 15855168, 18669648, 20363803, 21712546, 21856198, 21930785 and 7 more]; CTBP1 [PMID 14567915, 15708980, 16984892, 24275569, 27281782]; CTNNB1 [PMID 9065402, 9312064, 9990852, 11751573, 11834740, 11955436 and 92 more]; DCP1A [PMID 18220336, 18669648, 18691976, 19690332, 20068231, 20363803 and 14 more]; DGCR8 [PMID 25159151, 28380355]; DIABLO [PMID 21712546, 25310587]; EEF1A2 [PMID 23608534, 34257105]; EIF4ENIF1 [PMID 19276368, 19690332, 20068231, 20736484, 21406692, 21413766 and 23 more]; ELAVL1 [PMID 17392515, 18285462, 19528229, 20086103, 23115237, 23978401 and 4 more].
MAPK8 controls phosphorylation of ELF4 [PMID 16581786, 21465527, 23186163, 23749302, 24719451, 25081543 and 2 more]; EWSR1 [PMID 19076070, 33293370]; FOXO3 [PMID 23857333, 26470730, 27251275, 27669435]; FOXO4 [PMID 11689711, 15538382, 20959475, 21552520, 21983960, 23186163 and 2 more]; GLE1 [PMID 19690332, 19691289, 20068231, 21983960, 22115753, 22424773 and 9 more]; GLI2 [PMID 34267186]; GNMT [PMID 30987732]; GRB7 [PMID 27658202]; HNRNPK [PMID 11231586, 11259409, 16964243, 17446864, 17924679, 18187866 and 53 more]; IRF3 [PMID 19153595, 20511230, 22424773, 23685991, 24275658, 24719451 and 2 more]; IRS1 [PMID 11160134, 12351658, 12510059, 12555073, 14769130, 15001544 and 28 more]; JUN [PMID 1496019, 1922387, 7600582, 7652575, 7737130, 7744008 and 188 more]; JUNB [PMID 9889198, 18669648, 20068231, 21712546, 22617229, 23749302 and 2 more]; JUND [PMID 14523011, 14676207, 15302935, 16007120, 16076903, 17001009 and 40 more]; KRT8 [PMID 9054461, 9211903, 9524113, 10623656, 11781324, 11788583 and 39 more]; LAT [PMID 15192708]; LIMD1 [PMID 15144186, 15570572, 18669648, 19651622, 19690332, 20068231 and 18 more]; MAPK8IP1 [PMID 12756254, 15911620, 16195223]; MAPT [PMID 8318230, 8506352, 8858002, 9062903, 9614189, 9716264 and 225 more]; MARCKS [PMID 18510355, 18669648, 19413330, 19651622, 19664994, 20068231 and 18 more]; MCL1 [PMID 12223490, 15241487, 17463001, 18220336, 18676833, 19276368 and 23 more]; MYC [PMID 1651323, 8386367, 10551811, 10866684, 11018017, 11243879 and 97 more]; NCOA3 [PMID 15383283, 16760465, 16964243, 17574025, 18669648, 18922467 and 17 more]; NEIL1 [PMID 24275569, 24719451, 27251275, 27518429]; NFATC1 [PMID 10652349, 24863062].
MAPK8 controls phosphorylation of NFATC4 [PMID 17875713, 19651622, 21712546, 22424773, 22496350, 22617229 and 7 more]; NFE2 [PMID 19966288]; NFE2L2 [PMID 19668370, 20068231, 23186163, 23749302, 25159151, 25850435 and 4 more]; NLRP3 [PMID 28943315, 32778128, 33432150, 34615873]; NOS3 [PMID 16270749, 19962452, 20213743, 23312004, 24275569, 27251275 and 4 more]; NR3C1 [PMID 9482836, 12351702, 17185395, 17440046, 18337589, 18669648 and 18 more]; NR4A1 [PMID 17023523, 22002310]; OSBP2 [PMID 23186163, 23749302, 30925160]; PIN1 [PMID 34048060]; PKM [PMID 26258887]; PPARG [PMID 9030579, 9099735, 11733495, 15507114, 16574647, 17101779 and 11 more]; PXN [PMID 12853963, 23466867, 24782546, 26876209, 27251275]; RARA [PMID 15657432, 21272161, 23312004, 27251275]; RBM17 [PMID 17081983, 18707149, 19413330, 19651622, 20068231, 20230923 and 29 more]; RPTOR [PMID 15302935, 16964243, 18187866, 18452278, 18491316, 18669648 and 64 more]; RUNX2 [PMID 12231506, 16443755, 22247071, 29988028]; RXRA [PMID 10377179, 10383391, 10938283, 11826406, 12048211, 16038797 and 8 more]; SARM1 [PMID 22617229, 23312004, 24117733, 27251275, 30333228, 37725528]; SFN [PMID 15071501, 16009721, 16200196, 26147002]; SIRT1 [PMID 15302935, 16964243, 17081983, 17924679, 18187866, 18669648 and 49 more]; SIRT6 [PMID 19413330, 23186163, 23749302, 24163442, 24719451, 25159151 and 3 more]; SND1 [PMID 20068231, 21712546, 23186163, 23749302, 24719451, 25159151 and 3 more]; SP1 [PMID 11904305, 14593115, 14744793, 16377629, 18199680, 18239466 and 10 more]; SREBF1 [PMID 10915800, 18403372, 18669648, 20863500, 22384276, 23312004 and 3 more]; STAT3 [PMID 7543024, 9153303, 9305919, 10521505, 10542198, 10660304 and 183 more].
MAPK8 controls phosphorylation of STAT6 [PMID 9153303, 21123173]; STK4 [PMID 20028971]; STMN2 [PMID 23893240, 24589734, 25869138]; STMN3 [PMID 22577147, 24589734]; SYT4 [PMID 18046461]; TAB1 [PMID 14592977, 16845370, 18021073, 19393267, 22216226, 22307082 and 3 more]; TP53 [PMID 8327466, 10202145, 10570149, 10581258, 10656795, 10673500 and 117 more]; TP63 [PMID 23589370, 33548094]; TWIST1 [PMID 21502402, 22617229, 24719451, 25850435, 26959880, 26975371 and 4 more]; WDR62 [PMID 16565220, 18669648, 19276368, 19413330, 21983960, 23749302 and 6 more]; YAP1 [PMID 21364637]; YWHAB [PMID 15071501, 15696159, 16200196, 18510355, 20058876, 20886841]; YWHAZ [PMID 15071501, 16009721, 16200196, 18510355, 18559254, 20058876 and 4 more].
MAPK8 has its phosphorylation controlled by MAP2K4 [PMID 7600581, 7600582, 7652575, 7839144, 7992057, 8137421 and 301 more]; MAP2K7 [PMID 7839144, 8137421, 8878481, 9162092, 9312068, 9362518 and 249 more]; MAP3K5 [PMID 7839144, 8137421, 9312068, 10521505, 10867021, 11062067 and 208 more]; MAP3K6 [PMID 7839144, 8137421, 9312068, 10521505, 10867021, 11062067 and 208 more]; RET [PMID 7600581, 7600582, 7652575, 7839144, 8137421, 8805275 and 221 more].
MAPK8 has its state changed by MAP2K4 [PMID 7600581, 7600582, 7652575, 7839144, 7992057, 8137421 and 302 more]; MAP2K7 [PMID 7839144, 8137421, 8878481, 9162092, 9312068, 9362518 and 250 more].